MNXR161199: Phospholipid: diacylglycerol acyltransferase (16:1(9Z)/20:4(5Z,8Z,11Z,14Z)/16:1(9Z))

Reaction: 1,2-Diacyl-sn-glycerol(16:1(9Z)/20:4(5Z,8Z,11Z,14Z)) (MNXM1091528) + Phosphatidylcholine(18:0/16:1(9Z)) (MNXM1093750) = 1-18:0-2-lysophosphatidylcholine (MNXM1091651) + Triacylglycerol (16:1(9Z)/20:4(5Z,8Z,11Z,14Z)/16:1(9Z)) (MNXM1094200)
Not balanced or not checked.
Compounds:
- 1,2-Diacyl-sn-glycerol(16:1(9Z)/20:4(5Z,8Z,11Z,14Z)) (MNXM1091528; biggM:12dgr1619Z204n6)
- Phosphatidylcholine(18:0/16:1(9Z)) (MNXM1093750; biggM:pc1801619Z)
- 1-18:0-2-lysophosphatidylcholine (MNXM1091651; biggM:1agpc180)
- Triacylglycerol (16:1(9Z)/20:4(5Z,8Z,11Z,14Z)/16:1(9Z)) (MNXM1094200; biggM:tag1619Z204n61619Z)

The same reaction in each source database:
- BiGG PLDAGAT_HDE_ARA_HDE_PC_4_c (Phospholipid: diacylglycerol acyltransferase (16:1(9Z)/20:4(5Z,8Z,11Z,14Z)/16:1(9Z))): 1-18:0-2-lysophosphatidylcholine + Triacylglycerol (16:1(9Z)/20:4(5Z,8Z,11Z,14Z)/16:1(9Z)) = Phosphatidylcholine(18:0/16:1(9Z)) + 1,2-Diacyl-sn-glycerol(16:1(9Z)/20:4(5Z,8Z,11Z,14Z))
